Relations of Homo sapiens MAP3K6 in PhosphoSitePlus, through Pathway Commons

MAP3K6 controls phosphorylation of MAPK14 [PMID 7839144, 8622669, 10201954, 10644746, 10712263, 10747897 and 349 more]; MAPK8 [PMID 7839144, 8137421, 9312068, 10521505, 10867021, 11062067 and 208 more].